SynGO synapse annotation of Gad2
Organism: Rattus norvegicus
Type: Gene Ontology causal activity model
Rationale: LIteral: "Whereas immunogold-silver staining forGAD65 was more widespread and occurred primarily interminals and vesicle-containing dendrites. ...Terminals immunostained for IGRs and GAD65 madealmost exclusively symmetric synapses onto neuronal cellbodies, dendrites, or central terminals of primary affer-ents. ". Experimental description: - "Male Sprague-Dawley rats (250 -350 g; Charles River,Raleigh, NC) were used for this study. "

Annotated activities:
1. activity of Gad2 [electron microscopy, immunodetection assay: PMID 15844209]
   occurs in: presynapse (part of GABA-ergic synapse (part of spinal cord)) [PMID 15844209]

Gene products: Gad2